Reaction: 3-hydroxyisovaleryl-CoA (MNXM1104561) = 3-methylbut-2-enoyl-CoA (MNXM1363971) + H2O (WATER)
Mass and charge balanced.
Compounds:
- 3-hydroxyisovaleryl-CoA (MNXM1104561; chebi:62555), C26H40N7O18P3S, charge -4, SMILES CC(C)(O)CC(=O)SCCNC(=O)CCNC(=O)[C@H](O)C(C)(C)COP(=O)([O-])OP(=O)([O-])OC[C@H]1O[C@@H](N2C=NC3=C2N=CN=C3N)[C@H](O)[C@@H]1OP(=O)([O-])[O-]
- 3-methylbut-2-enoyl-CoA (MNXM1363971; chebi:57344), C26H38N7O17P3S, charge -4, SMILES CC(C)=CC(=O)SCCNC(=O)CCNC(=O)[C@H](O)C(C)(C)COP(=O)([O-])OP(=O)([O-])OC[C@H]1O[C@@H](N2C=NC3=C2N=CN=C3N)[C@H](O)[C@@H]1OP(=O)([O-])[O-]
- H2O (WATER; mnx:WATER), H2O, charge 0, SMILES [H]O[H]

The same reaction in each source database:
- BiGG: 3-Hydroxyisovaleryl Coenzyme A = H2O H2O + 3-Methylbut-2-enoyl-CoA
- KEGG: 3-Hydroxyisovaleryl-CoA <=> 3-Methylcrotonyl-CoA + H2O
- Rhea: 3-hydroxyisovaleryl-CoA = 3-methylbut-2-enoyl-CoA + H2O
- SABIO-RK: 3-Hydroxyisovaleryl-CoA = H2O + 3-Methylcrotonyl-CoA
- ModelSEED: 3-Hydroxyisovaleryl-CoA = H2O + Dimethylacryloyl-CoA
- ModelSEED: H2O + Dimethylacryloyl-CoA = 3-Hydroxyisovaleryl-CoA
- VMH: Water + 3-methylbut-2-enoyl-CoA(4-) => 3-hydroxyisovalerylcoa

Names: Fatty Acid Beta Oxidation (C5->C5Oh), Mitochondrial; 3-hydroxyisovaleryl-CoA hydro-lyase; 3-Hydroxyisopentyl-CoA hydro-lyase; R04137; enoyl-coa hydratase, 3-Hydroxyisovaleryl-CoA forming; R_ECH_LPAREN_3hivcoa_RPAREN_; enoyl-CoA hydratase
EC numbers: 4.2.1.17 (enoyl-CoA hydratase)
Source identifiers: BiGG FAOXC5C5OHm, KEGG R04137, Rhea 31079, SABIO-RK 3858, ModelSEED rxn02888, ModelSEED rxn35541, VMH FAOXC5C5OHm
MetaNetX MNXR190216
